Reaction catalysed:
- an alpha-L-fucosyl-(1->2)-beta-D-galactosyl derivative + UDP-alpha-D-galactose = an alpha-D-galactosyl-(1->3)-[alpha-L-fucosyl-(1->2)]-beta-D-galactosyl derivative + UDP + H(+)
Rhea reactions: an alpha-L-fucosyl-(1->2)-beta-D-galactosyl derivative + UDP-alpha-D-galactose = an alpha-D-galactosyl-(1->3)-[alpha-L-fucosyl-(1->2)]-beta-D-galactosyl derivative + UDP + H(+) (RHEA:14349)
Cofactors recorded on its proteins: Mn(2+) (5)
Pathways recorded on its proteins:
- Protein modification; protein glycosylation (5)

Swiss-Prot proteins (5 in 4 organisms):
- Dictyostelium discoideum (Social amoeba): agtA (Q54RP0)
- Homo sapiens (Human): ABO (P16442)
- Mus musculus (Mouse): Abo (P38649)
- Rattus norvegicus (Rat): Abo (Q9ET32), Abo2 (Q8CFC4)

This is EC 2.4.1.37, fucosylgalactoside 3-alpha-galactosyltransferase.
Other names: [blood group substance] alpha-galactosyltransferase; blood-group substance alpha-dependent galactosyltransferase; blood-group substance B-dependent galactosyltransferase; B transferase; fucosylglycoprotein 3-alpha-galactosyltransferase; glycoprotein-fucosylgalactoside alpha-galactosyltransferase; histo-blood group B transferase; histo-blood substance alpha-dependent galactosyltransferase; UDPgalactose:glycoprotein-alpha-L-fucosyl-(1,2)-D-galactose 3-alpha-D-galactosyltransferase; UDPgalactose:O-alpha-L-fucosyl(1->2)D-galactose alpha-D-galactosyltransferase
Class: Transferases (EC 2.-.-.-) > Glycosyltransferases (EC 2.4.-.-) > Hexosyltransferases (EC 2.4.1.-)
Comments:
- Acts on blood group substance, and can use a number of 2-fucosyl-galactosides as acceptors.
